EC 2.4.1.85: cyanohydrin beta-glucosyltransferase (BRENDA)
Reaction: UDP-D-glucose + (S)-4-hydroxymandelonitrile = UDP + (S)-4-hydroxymandelonitrile beta-D-glucoside
Class: Transferases > Glycosyltransferases > Hexosyltransferases
Synonyms: cyanohydrin glucosyltransferase, cyanohydrin glycosyltransferase, glucosyltransferase, uridine diphosphoglucose-p-hydroxymandelonitrile, mandelonitrile glucosyltransferase, sbHMNGT, UDP-glucose-p-hydroxymandelonitrile glucosyltransferase, UDP-glucose:p-hydroxymandelonitrile-O-glucosyltransferase, UDP-glucosyltransferase, UGT85B1, uridine diphosphoglucose-cyanohydrin glucosyltransferase, uridine diphosphoglucose-p-hydroxymandelonitrile glucosyltransferase, uridine diphosphoglucose:aldehyde cyanohydrin beta-glucosyltransferase
KEGG pathways: Biosynthesis of secondary metabolites; Cyanoamino acid metabolism
MetaCyc pathways: benzoyl-beta-D-glucopyranose biosynthesis; dhurrin biosynthesis; geranyl beta-primeveroside biosynthesis; prunasin and amygdalin biosynthesis

Kojima, M.; Poulton, J.E.; Thayer, S.S.; Conn, E.E. Tissue distributions of dhurrin and of enzymes involved in its metabolism in leaves of Sorghum bicolor (1979), Plant Physiol., 63, 1022-1028.
Organisms: Sorghum bicolor
Protein: cv. Moench var. Redland x Greenleaf
Natural substrates and products: final enzyme of dhurrin biosynthesis
Substrates and products: UDPglucose + (S)-4-hydroxymandelonitrile -> UDP + (S)-4-hydroxymandelonitrile beta-D-glucoside (product: identical with dhurrin)
Source tissue: leaf blade (68% of enzyme activity in epidermal and 32% in mesophyllic tissue); no activity in bundle sheath extracts; seedling (6 days old, light-grown, leaf blades)
Temperature optimum: 30 °C (assay at)

Reay, P.F.; Conn, E.E. The purification and properties of a uridine diphosphate glucose: aldehyde cyanohydrin beta-glucosyltransferase from sorghum seedlings (1974), J. Biol. Chem., 249, 5826-5830.
Organisms: Sorghum bicolor
Protein: Sudan gras hybrid, Sordan-70, cv. Moench
Natural substrates and products: UDPglucose + (S)-4-hydroxymandelonitrile -> UDP + (S)-4-hydroxymandelonitrile beta-D-glucoside (involved in dhurrin biosynthesis; product: dhurrin is the cyanogenic glucoside characteristic of Sorghum species)
Substrates and products: reaction is specific for an aromatic group, but not for a p-hydroxy substituent on the aromatic group, no substrates: catechol, resorcinol, phloroglucinol, fructose, glucose, dhurrin, acetone cyanohydrin, acetaldehyde cyanohydrin, GDPglucose, TDPglucose, ADPglucose; product: no product: taxiphyllin; UDP-alpha-D-glucose + phenol -> UDP + phenyl beta-D-glucopyranoside (very poor substrate); UDP-glucose + 4-hydroxybenzaldehyde -> UDP + 4-formylphenyl beta-D-glucopyranoside (poor substrate, mixture of 4-hydroxybenzaldehyde with NaCN: good substrate); UDPglucose + (S)-4-hydroxymandelonitrile -> UDP + (S)-4-hydroxymandelonitrile beta-D-glucoside (stereospecific for the S-enantiomer; product: identical with dhurrin); UDPglucose + (S)-mandelonitrile -> UDP + (S)-mandelonitrile beta-D-glucoside (as good as 4-hydroxymandelonitrile); UDPglucose + 4-hydroxybenzoic acid -> UDP + glucosyl-4-hydroxybenzoate (poor substrate); UDPglucose + 4-hydroxybenzyl alcohol -> UDP + 4-hydroxybenzyl glucoside (at 36% the rate of 4-hydroxymandelonitrile); UDPglucose + hydroquinone -> UDP + hydroquinone glucoside (at 41% the rate of 4-hydroxymandelonitrile)
Metals and ions: not activated by Ca2+ or Mg2+
Activators (+): dithiothreitol (requirement, 5 mM)
KM: 0.029 mM for UDPglucose
Specific activity: 0.76 µmol/min/mg
Source tissue: seedling (etiolated); seedling (shoots); shoot (shoots of etiolated seedlings)
pH optimum: 8.2-8.5
Temperature optimum: 30 °C (assay at)
Stability: stable to freezing, DEAE-chromatography decreases stability to freezing
Storage: 0°C, unstable at
Purification: 77fold, partial

Surkin Wurtele, E.; Thayer, S.S.; Conn, E.E. Subcellular localization of a UDP-glucose:aldehyde cyanohydrin beta-glucosyl transferase in epidermal plastids of Sorghum leaf blades (1982), Plant Physiol., 70, 1732-1737.
Organisms: Sorghum bicolor
Protein: cv. Moench var. Redland x Greenleaf
Substrates and products: UDPglucose + (S)-4-hydroxymandelonitrile -> UDP + (S)-4-hydroxymandelonitrile beta-D-glucoside (product: identical with dhurrin)
Localisation: plastid; protoplast (epidermal protoplasts)
Source tissue: leaf blade (71% of enzyme activity in epidermal and 29% in mesophyllic tissue); no activity in bundle sheath extracts; seedling (6 days old, light-grown, leaf blades)
Temperature optimum: 30 °C (assay at)

Jones, P.R.; Moller, B.L.; Hoj, P.B. The UDP-glucose:p-hydroxymandelonitrile-O-glucosyltransferase that catalyzes the last step in synthesis of the cyanogenic glucoside dhurrin in Sorghum bicolor. Isolation, cloning, heterologous expression, and substrate specificity (1999), J. Biol. Chem., 274, 35483-35491.
Organisms: Sorghum bicolor
Protein: UGT85B1 (Q9SBL1) (Pacific seeds, Australia, cultivar MR31)
Natural substrates and products: UDPglucose + (S)-4-hydroxymandelonitrile -> UDP + (S)-4-hydroxymandelonitrile beta-D-glucoside (endogenous substrate is p-hydroxymandelonitrile, final step in the biosynthesis of dhurrin, transformation of the labile cyanohydrin into a stable storage form)
Substrates and products: exclusively specific for the presence of a benzyl group in the substrate, no substrate: acetone cyanohydrin, hydroquinone, p-hydroxybenzaldehyde, gentisic acid, caffeic acid, 2-hydroxy cinnamic acid, resveratrol, salicylic acid, p-hydroxymandelic acid, quercetin, caynidin, biochanin A, naringenin, apigenin, indole acetic acid, tomatidine; UDPalpha-D-glucose + benzoic acid -> UDP + 1-O-benzoyl-beta-D-glucose (at 4% of the rate with p-hydroxymandelonitrile); UDPglucose + (S)-4-hydroxymandelonitrile -> UDP + (S)-4-hydroxymandelonitrile beta-D-glucoside (C-terminal region encodes the UDPglucose binding domain; product: identical with dhurrin); UDPglucose + (S)-4-hydroxymandelonitrile -> UDP + (S)-4-hydroxymandelonitrile beta-D-glucoside (stereospecific for the S-enantiomer; product: identical with dhurrin); UDPglucose + (S)-mandelonitrile -> UDP + (S)-mandelonitrile beta-D-glucoside (at 78% of the rate with p-hydroxymandelonitrile); UDPglucose + benzyl alcohol -> UDP + benzylglucoside (at 13% of the rate with p-hydroxymandelonitrile); UDPglucose + geraniol -> UDP + geraniol glucoside (at 11% of the rate with p-hydroxymandelonitrile)
Activators (+): bovine serum albumin (activates); dithiothreitol (requirement, 5 mM)
Inhibitors (-): 4-hydroxybenzaldehyde (potent inhibitor, 1 mg/ml bovine serum albumin protects); 4-hydroxymandelonitrile (possibly an inhibitor, 1 mg/ml bovine serum albumin protects); benzaldehyde (potent inhibitor, 1 mg/ml bovine serum albumin protects); Dhurrin (potent inhibitor, 1 mg/ml bovine serum albumin protects); mandelonitrile (potent inhibitor, 1 mg/ml bovine serum albumin protects); sambunigrin (potent inhibitor, 1 mg/ml bovine serum albumin protects)
Localisation: soluble
Source tissue: seedling (etiolated)
Subunits: x * 50000-55000, SDS-PAGE; x * 52900, calculated from the amino acid sequence
Molecular weight: 52900 Da (x * 52900, calculated from the amino acid sequence)
pH optimum: theoretical pI of 5.3
Temperature optimum: 30 °C (assay at)
Stability: activity is largely uneffected by both freezing at -80°C and addition of glycerol, DTT stabilizes
Storage: 4°C, 2 days, lowering the concentration of DTT from 5 to 2 mM results in a 10fold decrease in activity
Cloning: cloning of a full-length cDNA encoding enzyme, expression in Escherichia coli JM109, 492-amino acids translation product
Purification: 420fold, native and recombinant enzyme, expressed in Escherichia coli JM109
Names used: sbHMNGT

Hansen, K.S.; Kristensen, C.; Tattersall, D.B.; Jones, P.R.; Olsen, C.E.; Bak, S.; Moller, B.L. The in vitro substrate regiospecificity of recombinant UGT85B1, the cyanohydrin glucosyltransferase from Sorghum bicolor (2003), Phytochemistry, 64, 143-151.
Organisms: Sorghum bicolor
Protein: recombinant enzyme from Escherichia coli
Substrates and products: UDP-glucose + 1-hexanol -> UDP + hexyl beta-D-glucoside; UDP-glucose + 2-hydroxy-2-methylbutyronitrile -> UDP + ?; UDP-glucose + 2-hydroxy-3-methoxybenzyl alcohol -> UDP + ?; UDP-glucose + 3-methyl-2-buten-1-ol -> UDP + 3-methyl-2-butenyl-beta-D-glucoside; UDP-glucose + 3-methyl-3-buten-1-ol -> UDP + 3-methyl-3-butenyl-beta-D-glucoside; UDP-glucose + 4-hydroxymandelonitrile -> UDP + (S)-4-hydroxymandelonitrile beta-D-glucoside; UDP-glucose + acetone cyanohydrin -> UDP + ?; UDP-glucose + alpha-terpinol -> UDP + alpha-terpinyl-beta-D-glucoside; UDP-glucose + beta-citronellol -> UDP + beta-citronellol beta-D-glucoside; UDP-glucose + cis-3-hexen-1-ol -> UDP + cis-3-hexenyl-beta-D-glucoside; UDP-glucose + farnesol -> UDP + farnesyl beta-D-glucoside; UDP-glucose + geraniol -> UDP + geranyl-beta-D-glucoside; UDP-glucose + linalool -> UDP + linalool beta-D-glucoside; UDP-glucose + mandelonitrile -> UDP + 2-(beta-D-glucopyranosyl)-2-phenylacetonitrile; UDP-glucose + nerol -> UDP + nerol beta-D-glucoside; UDP-glucose + trans-2-hexen-1-ol -> UDP + trans-2-hexenyl-beta-D-glucoside; UDP-glucose + vanillic acid -> UDP + vanillic acid beta-D-glucoside; UDP-glucose + vanillin -> UDP + vanillin beta-D-glucoside
KM: 0.13 mM for beta-citronellol; 0.14 mM for geraniol; 0.66 mM for 1-Hexanol; 0.69 mM for 3-methyl-3-buten-1-ol; 0.73 mM for cis-3-hexen-1-ol; 0.84 mM for mandelonitrile; 1.13 mM for nerol; 6.33 mM for 2-hydroxy-3-methoxybenzyl alcohol; 10.3 mM for 3-methyl-2-buten-1-ol
kcat: 0.03 s-1 for cis-3-hexen-1-ol; 0.06 s-1 for 1-Hexanol; 0.06 s-1 for nerol; 0.07 s-1 for 3-methyl-3-buten-1-ol; 0.09 s-1 for beta-citronellol; 0.1 s-1 for geraniol; 0.39 s-1 for 2-hydroxy-3-methoxybenzyl alcohol; 0.91 s-1 for 3-methyl-2-buten-1-ol; 10.6 s-1 for mandelonitrile
Names used: cyanohydrin glucosyltransferase; UDP-glucose:p-hydroxymandelonitrile-O-glucosyltransferase; UGT85B1

Thorsoe, K.S.; Bak, S.; Olsen, C.E.; Imberty, A.; Breton, C.; Moller, B.L. Determination of catalytic key amino acids and UDP sugar donor specificity of the cyanohydrin glycosyltransferase UGT85B1 from Sorghum bicolor. Molecular modeling substantiated by site-specific mutagenesis and biochemical analyses (2005), Plant Physiol., 139, 664-673.
Organisms: Sorghum bicolor
Protein: UGT85B1 (Q9SBL1)
Substrates and products: UDP-glucose + mandelonitrile -> UDP + mandelonitrile beta-D-glucoside (specific for UDP-glucose)
KM: 0.8 mM for UDP-glucose (pH 7.5, 30°C, cosubstrate: mandelonitrile)
kcat: 8.9 s-1 for UDP-glucose (pH 7.5, 30°C, cosubstrate: mandelonitrile)
Variants: E410A (glucosylation of mandelonitrile is 225fold reduced compared to wild-type enzyme); R201A (glucosylation of mandelonitrile is 20fold reduced compared to wild-type enzyme); S391A (glucosylation of mandelonitrile is 185fold reduced compared to wild-type enzyme)
Cloning: mutant enzymes, expression in Escherichia coli
Names used: cyanohydrin glycosyltransferase; UGT85B1

Kristensen, C.; Morant, M.; Olsen, C.E.; Ekstrom, C.T.; Galbraith, D.W.; Moller, B.L.; Bak, S. Metabolic engineering of dhurrin in transgenic Arabidopsis plants with marginal inadvertent effects on the metabolome and transcriptome (2005), Proc. Natl. Acad. Sci. USA, 102, 1779-1784.
Organisms: Sorghum bicolor
Cloning: transgenic Arabidopsis thaliana plants expressing the entire biosynthetic pathway for the tyrosine-derived cyanogenic glucoside dhurrin as accomplished by insertion of CYP79A1, CYP71E2, and UFT85B1 are shown to accumulate 4% dry-weight dhurrin with marginal inadvertent effects on plant morphology, free amino acid pools, transcriptome, and metabolome
Application: agriculture (it is possible to engineer plants (Arabidopsis thaliana) which express the high flux pathway for dhurrin synthesis)
Names used: UGT85B1

Nielsen, K.A.; Tattersall, D.B.; Jones, P.R.; Muller, B.L. Metabolon formation in dhurrin biosynthesis (2008), Phytochemistry, 69, 88-98.
Organisms: Sorghum bicolor
Protein: UGT85B1 (Q9SBL1)
Localisation: cytoplasm (transient expression of a fluorescent fusion protein in Sorghum bicolor epidermal cells as monitored by confocal laser scanning microscopy shows that UGT85B1-YFP accumulates in the cytoplasm in the absence of CYP79A1 or CYP71E1); endoplasmic reticulum membrane (transient expression of a fluorescent fusion protein in Sorghum bicolor epidermal cells as monitored by confocal laser scanning microscopy shows that UGT85B1-YFP in the presence of CYP79A1 and CYP71E1 shifts towards the surface of the ER membrane in the periphery of biosynthetic active cells)
Variants: transgenic Arabidopsis thaliana plants that produce dhurrin are obtained by co-expression of CYP79A1/CYP71E1-CFP (cyan fluorescent protein)/UGT85B1-YFP (yellow fluorescent protein) and of CYP79A1/CYP71E1/UGT85B1-YFP (yellow fluorescent protein)
Cloning: expressed in Arabidopsis thaliana
Names used: UGT85B1

Franks, T.; Yadollahi, A.; Wirthensohn, M.; Guerin, J.; Kaiser, B.; Sedgley, M.; Ford, C. A seed coat cyanohydrin glucosyltransferase is associated with bitterness in almond (Prunus dulcis) kernels [Erratum: 2008, v. 35, no. 4, p. 346.] (2008), Funct. Plant Biol., 35, 236-246.
Organisms: Prunus dulcis
Protein: UGT85A19 (B2XBQ5)
Natural substrates and products: UDP-glucose + (R,S)-mandelonitrile => UDP + prunasin
Substrates and products: UDP-glucose + benzyl alcohol -> UDP + benzyl beta-D-glucoside
KM: 0.3 mM for benzyl alcohol
Function: metabolism (glucosylation of R-mandelonitrile to prunasin which is a precursor of amygdalin)
Source tissue: petal; pistil; seed coat (activity is 3fold greater in bitter almonds than in non-bitter types); sepal
Cloning: expressed in Escherichia coli
Names used: mandelonitrile glucosyltransferase

Jensen, K.; Osmani, S.A.; Hamann, T.; Naur, P.; Moller, B.L. Homology modeling of the three membrane proteins of the dhurrin metabolon: catalytic sites, membrane surface association and protein-protein interactions (2011), Phytochemistry, 72, 2113-2123.
Organisms: Sorghum bicolor
Natural substrates and products: UDP-glucose + 4-hydroxymandelonitrile -> UDP + (S)-4-hydroxymandelonitrile beta-D-glucoside
Function: metabolism (UGT85B1 is an important step in product channelling because a rapid glucosylation of the labile p-hydroxymandelonitrile product of CYP71E1 is necessary to avoid its dissociation into p-hydroxybenzaldehyde and hydrogen cyanide)
Localisation: soluble
Names used: UDP-glucosyltransferase; UGT85B1

Gnanasekaran, T.; Karcher, D.; Nielsen, A.Z.; Martens, H.J.; Ruf, S.; Kroop, X.; Olsen, C.E.; Motawie, M.S.; Pribil, M.; M?ller, B.L.; Bock, R.; Jensen, P.E. Transfer of the cytochrome P450-dependent dhurrin pathway from Sorghum bicolor into Nicotiana tabacum chloroplasts for light-driven synthesis (2016), J. Exp. Bot., 67, 2495-2506.
Organisms: Sorghum bicolor
Protein: UGT85B1 (Q9SBL1) (gene UGT85B1)
Natural substrates and products: UDP-D-glucose + (S)-4-hydroxymandelonitrile -> UDP + (S)-4-hydroxymandelonitrile beta-D-glucoside (product: i.e. dhurrin)
Substrates and products: UGT85B1 has a broad substrate specificity
Function: metabolism (dhurrin is a cyanogenic glucoside and its synthesis from the amino acid tyrosine is catalysed by two membrane-bound cytochrome P450 enzymes (CYP79A1 and CYP71E1) and a soluble glucosyltransferase (UGT85B1), and is dependent on electron transfer from a P450 oxidoreductase)
Localisation: chloroplast stroma (UGT85B1 is found mainly in the soluble stroma fraction)
Source tissue: leaf
Variants: engineering for introduction of the dhurrin biosynthesis pathway, starting with L-tyrosine and comprising the enzymes CYP79A1, CYP71E1, and UGT85B1 into Nicotiana tabacum. Integration of genes CYP79A1, CYP71E1, and UGT85B1 into a neutral site of the Nicotiana tabacum chloroplast genome and functional expression, overview. The enzymes convert endogenous tyrosine into dhurrin using electrons derived directly from the photosynthetic electron transport chain, without the need for the presence of an NADPH-dependent P450 oxidoreductase. The dhurrin produced in the engineered plants amounted to 0.1-0.2% of leaf dry weight compared to 6% in the origin Sorghum bicolor
Cloning: recombinant expression in Nicotiana tabacum chloroplasts, coexpression with CYP79A1 and CYP71E1 linked in a tricistronic operon construct with the essential regulatory elements
Application: biotechnology (integration of genes CYP79A1, CYP71E1, and UGT85B1 in Nicotiana tabacum chloroplast genome and functional expression, the enzymes convert endogenous tyrosine into dhurrin using electrons derived directly from the photosynthetic electron transport chain, without the need for the presence of an NADPH-dependent P450 oxidoreductase. The dhurrin produced in the engineered plants amounted to 0.1-0.2% of leaf dry weight compared to 6% in the origin Sorghum bicolor. Plant P450s involved in the synthesis of economically important compounds can be engineered into the thylakoid membrane of chloroplasts, and their full catalytic cycle can be driven directly by photosynthesis-derived electrons); synthesis (integration of genes CYP79A1, CYP71E1, and UGT85B1 in Nicotiana tabacum chloroplast genome and functional expression, the enzymes convert endogenous tyrosine into dhurrin using electrons derived directly from the photosynthetic electron transport chain, without the need for the presence of an NADPH-dependent P450 oxidoreductase. The dhurrin produced in the engineered plants amounted to 0.1-0.2% of leaf dry weight compared to 6% in the origin Sorghum bicolor. Plant P450s involved in the synthesis of economically important compounds can be engineered into the thylakoid membrane of chloroplasts, and their full catalytic cycle can be driven directly by photosynthesis-derived electrons)

Blomstedt, C.K.; O'Donnell, N.H.; Bjarnholt, N.; Neale, A.D.; Hamill, J.D.; Moeller, B.L.; Gleadow, R.M. Metabolic consequences of knocking out UGT85B1, the gene encoding the glucosyltransferase required for synthesis of dhurrin in Sorghum bicolor (L. Moench) (2016), Plant Cell Physiol., 57, 373-386.
Organisms: Sorghum bicolor
Protein: UGT85B1 (Q9SBL1) (BTx cultivar, gene UGT85B1)
Natural substrates and products: UDP-D-glucose + (S)-4-hydroxymandelonitrile -> UDP + (S)-4-hydroxymandelonitrile beta-D-glucoside (the glucosylation stabilizes the labile cyanohydrin; product: i.e. dhurrin)
Substrates and products: UDP-D-glucose + (S)-4-hydroxymandelonitrile -> UDP + (S)-4-hydroxymandelonitrile beta-D-glucoside (product: i.e. dhurrin)
Function: malfunction (plant tcd2 mutants deficient in the enzyme have reduced vigor, being dwarfed, with poor root development and low fertility. The mutant plants accumulate numerous dhurrin pathway-derived metabolites, some of which are similar to those observed in transgenic Arabidopsis thaliana expressing the CYP79A1 and CYP71E1 genes. The tcd2 mutant suffers from self-intoxication because Sorghum does not have a feedback mechanism to inhibit the initial steps of dhurrin biosynthesis when the glucosyltransferase activity required to complete the synthesis of dhurrin is lacking. Phenotype, detailed overview); metabolism (dhurrin is a cyanogenic glucoside and its synthesis from the amino acid tyrosine is catalysed by two membrane-bound cytochrome P450 enzymes (CYP79A1 and CYP71E1) and a soluble glucosyltransferase (UGT85B1), and is dependent on electron transfer from a P450 oxidoreductase. Dhurrin biosynthesis in Sorghum and the formation of products derived from the different intermediates as part of the detoxification processes or as putative turnover products identified in the tcd2 mutant, overview); physiological function (enzyme UGT85B1 is essential for formation of dhurrin in sorghum with no co-expressed endogenous UDP-glucosyltransferases able to replace it. Presence of metabolites in the tcd2 mutant which are suggested to be derived from dhurrin via endogenous pathways for nitrogen recovery, indicating which enzymes may be involved in such pathways, metabolites identification by LC-MS)
Localisation: chloroplast
Source tissue: leaf
Variants: construction of a knockout mutant by use of targeted induced local lesions in genomes (TILLING) to identify a line with a mutation resulting in a premature stop codon in the N-terminal region of UGT85B1. Plants homozygous for this mutation do not produce dhurrin and are designated tcd2 (totally cyanide deficient 2) mutants. Phenotype, detailed overview
Cloning: gene UGT85B1, DNA and amino acid sequence determination and analysis of wild-type and mutant tcd2 genes. The CYP79A1, CYP71E1 and UGT85B1 genes required for dhurrin synthesis are clustered
Names used: UGT85B1